N-acetylneuraminate degradation in Haemophilus influenzae (strain PittGG)

Class: Amino-sugar metabolism

Sub-pathway: D-fructose 6-phosphate from N-acetylneuraminate
Step 2 of 5: N-acetylmannosamine kinase, gene nanK (CGSHiGG_03310), UniProt A5UFU9, EC 2.7.1.60
  an N-acyl-D-mannosamine + ATP = an N-acyl-D-mannosamine 6-phosphate + ADP + H(+) [RHEA:23832]
  Evidence for the pathway: by sequence model
